L-Rhamnose monohydrate (cpd30727) in ModelSEED biochemistry

Synonyms: L(+)-Rhamnose monohydrate

Formed in:
- L-Rhamnose monohydrate [inside] <=> L-Rhamnose monohydrate [outside] (rxn39118)